Pathway figure: The “LEARn” (Latent Early–life Associated Regulation) model integrates environmental risk factors and the developmental basis of Alzheimer’s disease, and proposes remedial steps
Paper: The “LEARn” (Latent Early–life Associated Regulation) model integrates environmental risk factors and the developmental basis of Alzheimer’s disease, and proposes remedial steps. Debomoy K. Lahiri, et al. Exp Gerontol. ;45(4):291-296. PMC2881328, F1

Caption: Three pathways are posited that can lead to pathogenic conditions such as AD. In the familial AD (FAD) pathway, genotype results directly in AD. This pathway explains a minority of AD cases. In the sporadic (SAD) pathway, genotype or somatic genotype have minimal input (excluding cases of FAD), and it is direct, non–latent response to environmental insults (such as metal toxicity or head trauma) that lead to AD. In the LEARn AD (LAD) pathway, environment induces epigenetic marker shifts in critical gene sequences, resulting in potentially pathogenic, but latent, somatic epitype(s). These somatic epitypes would undergo “second hit” environmental effects that result in disease.
